PPIF: pathway-derived functional interactions
Reactome functional interaction network. Organism: Homo sapiens.

- PPIF is acted on by [expression control] CTCF.